L-methionine biosynthesis via salvage pathway in Shigella flexneri serotype 5b (strain 8401)

Class: Amino-acid biosynthesis

Sub-pathway: S-methyl-5-thio-alpha-D-ribose 1-phosphate from S-methyl-5'-thioadenosine (hydrolase route)
Step 1 of 2: 5'-methylthioadenosine/S-adenosylhomocysteine nucleosidase, gene mtnN (SFV_0144), UniProt Q0T847, EC 3.2.2.9
  S-adenosyl-L-homocysteine + H2O = S-(5-deoxy-D-ribos-5-yl)-L-homocysteine + adenine [RHEA:17805]
  S-methyl-5'-thioadenosine + H2O = 5-(methylsulfanyl)-D-ribose + adenine [RHEA:13617]
  5'-deoxyadenosine + H2O => 5-deoxy-D-ribose + adenine [RHEA:29859]
  Function: Catalyzes the irreversible cleavage of the glycosidic bond in both 5'-methylthioadenosine (MTA) and S-adenosylhomocysteine (SAH/AdoHcy) to adenine and the corresponding thioribose, 5'-methylthioribose and S-ribosylhomocysteine, respectively. Also cleaves 5'-deoxyadenosine, a toxic by-product of radical S-adenosylmethionine (SAM) enzymes, into 5-deoxyribose and adenine. Thus, is required for in vivo function of the radical SAM enzymes biotin synthase and lipoic acid synthase, that are inhibited by 5'-deoxyadenosine accumulation.
  Evidence for the pathway: by sequence model
